PIK3CD gain-of-function mutation
KEGG variant 5293v2, Homo sapiens
Type: Gain of function
Gene: PIK3CD  phosphatidylinositol-4,5-bisphosphate 3-kinase catalytic subunit delta

Variations
* mutations; OmimVar: 602839

Networks
* TCR/BCR signaling (nt06537)

Diseases
* Activated PI3K-delta syndrome (H01387)
* Primary immunodeficiency disease (H01725)

References
* Angulo I et al. Phosphoinositide 3-kinase delta gene mutation predisposes to respiratory infection and airway damage. Science 342:866-71 (2013) doi:10.1126/science.1243292
* Elkaim E et al. Clinical and immunologic phenotype associated with activated phosphoinositide 3-kinase delta syndrome 2: A cohort study. J Allergy Clin Immunol 138:210-218.e9 (2016) doi:10.1016/j.jaci.2016.03.022
